Organism: Clostridium sp. OhILAs
Source: RegPrecise 3
Regulator type: RNA regulatory element
Size: 5 genes in 4 operons
Method: comparative genomics reconstruction; positions are relative to the first gene's start codon

Regulated operons:
Operon metN-metP
  Element: CAAAGACGTTGAAGA... at -335 (score 95.8)
  metN (Clos_0125): Methionine ABC transporter ATP-binding protein
  metP (Clos_0126): Methionine ABC transporter permease protein
Operon metS3
  Element: TAAAGGCTGTGAAGA... at -360 (score 99.6)
  metS3 (Clos_1001): Methionyl-tRNA synthetase (EC 6.1.1.10)
Operon metS2
  Element: TAAATGCGAAGAAAA... at -303 (score 117.9)
  metS2 (Clos_1003): Methionyl-tRNA synthetase, clostridial paralog
Operon metS
  Element: TCTAAAAGCAGTGAT... at -306 (score 111)
  metS (Clos_2662): Methionyl-tRNA synthetase (EC 6.1.1.10)

Regulon: T-box(Met) regulon
Biological process: Amino acid metabolism
Effector: Met-tRNA
Regulator family: RF00230
Regulog: T-box(Met) - Clostridiaceae
